Reaction: Glycine oxidase + Methylthioacetate <-> Enzyme-ligand complex (SABIO-RK)

Bacillus subtilis: enzyme, thiO (O31616). Source: Glycine oxidase from Bacillus subtilis: role of histidine 244 and methionine 261 (PMID 17573175).
  - Glycine oxidase + Methylthioacetate => Enzyme-ligand complex
  - Methylthioacetate + Glycine oxidase => Enzyme-ligand complex